HERC2: pathway-derived functional interactions
Reactome functional interaction network. Organism: Homo sapiens.

- HERC2 acts on [catalysis, shared input] RPS27A, SUMO1, SUMO2, UBA52, UBB, UBC, UBE2I.
- HERC2 is acted on by [catalysis, same complex, shared input] CHEK2, PIAS4.
- HERC2 is acted on by [catalysis] PPP5C, RNF4.
- HERC2 is functionally linked, without direction, to [same complex, shared input] ABRAXAS1, ATM, BABAM1, BABAM2, BARD1, BRCA1, BRCC3, DCLRE1C, H2AX, H3-4, H4C1, KAT5, KDM4A, KDM4B, MDC1, MRE11, NBN, NSD2, PAXIP1, RAD50, RIF1, RNF168, RNF8, TP53BP1, UBE2N, UBE2V2, UIMC1.
- HERC2 is functionally linked, without direction, to [shared input] XRCC5, XRCC6.